2-hexadecanoyl-sn-glycero-3-phosphocholine + octadecanoyl-CoA = 1-octadecanoyl-2-hexadecanoyl-sn-glycero-3-phosphocholine + CoA
Rhea reaction RHEA:87415

Left side:
- 2-hexadecanoyl-sn-glycero-3-phosphocholine [2-palmitoyl-sn-glycero-3-phosphocholine]: CHEBI:76078; formula C24H50NO7P, charge 0; SMILES CCCCCCCCCCCCCCCC(=O)O[C@H](CO)COP(=O)([O-])OCC[N+](C)(C)C
- octadecanoyl-CoA [stearoyl-CoA(4−)]: CHEBI:57394; formula C39H66N7O17P3S, charge -4; SMILES CCCCCCCCCCCCCCCCCC(=O)SCCNC(=O)CCNC(=O)[C@H](O)C(C)(C)COP(=O)([O-])OP(=O)([O-])OC[C@H]1O[C@@H](n2cnc3c(N)ncnc32)[C@H](O)[C@@H]1OP(=O)([O-])[O-]
Right side:
- 1-octadecanoyl-2-hexadecanoyl-sn-glycero-3-phosphocholine [1-stearoyl-2-palmitoyl-sn-glycero-3-phosphocholine]: CHEBI:75026; formula C42H84NO8P, charge 0; SMILES CCCCCCCCCCCCCCCCCC(=O)OC[C@H](COP(=O)([O-])OCC[N+](C)(C)C)OC(=O)CCCCCCCCCCCCCCC
- CoA [coenzyme A(4−)]: CHEBI:57287; formula C21H32N7O16P3S, charge -4; SMILES CC(C)(COP(=O)([O-])OP(=O)([O-])OC[C@H]1O[C@@H](n2cnc3c(N)ncnc32)[C@H](O)[C@@H]1OP(=O)([O-])[O-])[C@@H](O)C(=O)NCCC(=O)NCCS
Status: approved, chemically balanced.
Specific form of: a 2-acyl-sn-glycero-3-phosphocholine + an acyl-CoA = a 1,2-diacyl-sn-glycero-3-phosphocholine + CoA (RHEA:10332)

Literature: PMID:41478358
